4'-Apo-beta,psi-caroten-4'-al (cpd21132) in ModelSEED biochemistry

formula C35H46O, charge 0, mass 482.0; SMILES CC1=C(/C=C/C(C)=C/C=C/C(C)=C/C=C/C=C(C)/C=C/C=C(C)/C=C/C=C(\C)C=O)C(C)(C)CCC1; InChIKey FTQSFEZUHZHOAT-BRZOAGJPSA-N

Synonyms: 4'-apo-beta,psi-carotenal; 4'-apo-beta-caroten-4'-al; 4'-apo-beta-carotenal; beta-Apo-4'-carotenal; beta-apo-4'-carotenal

KEGG C19892; MetaCyc CPD-12935; ChEBI 53157

Formed in:
- O2 + Torulene => 3-Methylbut-2-enal + 4'-Apo-beta,psi-caroten-4'-al (rxn16624, EC 1.13.11.59)
Consumed in:
- H2O + NAD + 4'-Apo-beta,psi-caroten-4'-al => NADH + 2 H+ + Neurosporaxanthin (rxn16625, EC 1.2.1.-, 1.2.1.82)